Signalling family: NPR2 signalling
Organism: Mus musculus
Source: CellChatDB v2

Ligand -> receptor pairs (+ joins subunits):
Nppc -> Npr2 (secreted signaling; KEGG: mmu04080; PMID 29934640)

Ligand-side genes: Nppc (C-type natriuretic peptide)
Receptor genes: Npr2 (Atrial natriuretic peptide receptor 2)